Organism: Homo sapiens

Receptors in cell-cell communication lists:
1. CRABP2+RARA: listed by OmniPath ligrecextra
2. CRABP2+RARA+RXRA: listed by OmniPath ligrecextra
3. CRABP2+RARB: listed by OmniPath ligrecextra
4. CRABP2+RARB+RXRB: listed by OmniPath ligrecextra
5. CRABP2+RARG: listed by OmniPath ligrecextra
6. CRABP2+RARG+RXRG: listed by OmniPath ligrecextra
7. CRABP2+RXRA: listed by OmniPath ligrecextra
8. CRABP2+RXRB: listed by OmniPath ligrecextra
9. CRABP2+RXRG: listed by OmniPath ligrecextra
10. RORB (Nuclear receptor ROR-beta): listed by OmniPath ligrecextra

Ligand: ALDH1A1
Protein name: Aldehyde dehydrogenase 1A1